Pyrrole (cpd21146) in ModelSEED biochemistry

formula C4H5N, charge 0, mass 67.0; SMILES c1cc[nH]c1; InChIKey KAESVJOAVNADME-UHFFFAOYSA-N

Synonyms: 1-aza-2,4-cyclopentadiene; 1H-pyrrole; Pyrrol; divinyleneimine; divinylenimine; imidole; monopyrrole

KEGG C19907; MetaCyc CPD-13300; ChEBI 19203

Formed in:
- H+ + Pyrrole-2-carboxylate => CO2 + Pyrrole (rxn16636, EC 4.1.1.93)
- H2O + Pyrrole-2-carboxylate => H2CO3 + Pyrrole (rxn16637, EC 4.1.1.93)